MNXR155848: DMHDRFS

Reaction: 2 5'-deoxyadenosine (MNXM1103313) + oxalate (MNXM291) + NH4(+) (MNXM729302) + 7,8-didemethyl-8-hydroxy-5-deazariboflavin (MNXM732222) + 2 L-methionine (MNXM738804) = 2 S-adenosyl-L-methionine (MNXM1363767) + 5-amino-6-(D-ribitylamino)uracil (MNXM1371813) + 3-(4-hydroxyphenyl)pyruvate (MNXM153) + H2O (WATER)
Not balanced or not checked.

The same reaction in each source database:
- BiGG DMHDRFS_1 (DMHDRFS): 2 5'-Deoxyadenosine + 2 L-Methionine + Ammonium + Oxalate + 7,8-didemethyl-8-hydroxy-5-deazariboflavin = 3-(4-Hydroxyphenyl)pyruvate + 4-(1-D-Ribitylamino)-5-aminouracil + 2 S-Adenosyl-L-methionine + H2O H2O
